# Ccna2-Cdk2 complex
Organism: Mus musculus
Source: CORUM 5.0

Subunits:
1. Ccna2
2. Cdk2